cassiaside C
Homo sapiens, Comparative Toxicogenomics Database, MeSH C000723529

Effects on cell and tissue processes:
- cassiaside C inhibits the reaction [[osteum affects triglyceride metabolic process] which results in increased abundance of Triglycerides], in Hep G2 Cells (PMID 33596472)
